tRNA Charging in Acinetobacter baumannii AB0057
Subsystem of Curated model of A. baumannii AB0057 (BioModels MODEL2406250011), a genome-scale metabolic model of Acinetobacter baumannii AB0057. It holds 2 reactions and 2 genes.

1. Glutamyl-tRNA reductase (GLUTRR), EC 1.2.1.70
   L-Glutamyl-tRNA(Glu) + H+ + NADPH => L-Glutamate 1-semialdehyde + NADP+ + tRNA (Glu)  (cytoplasm)
   Genes: g.1744.peg.3382

2. Glutamyl-tRNA synthetase (GLUTRS), EC 6.1.1.17, 6.1.1.-, 6.1.1.24
   ATP + L-glutamate(1-) + tRNA (Glu) => AMP + L-Glutamyl-tRNA(Glu) + Diphosphate  (cytoplasm)
   Genes: g.1744.peg.2353